Drug: Maltose (NF)
KEGG drug D00044
Also called: Madoros (TN)

Properties
Formula: C12H22O11
Exact mass: 342.1162
Mol weight: 342.30

Efficacy
Supplement (nutrient)

Comment
Same as: C00208

Cross-references
CAS: 69-79-4
PubChem: 7847112
ChEBI: 17306
PDB-CCD: MAL[PDBj] N9S[PDBj]
LigandBox: D00044
NIKKAJI: J4.871B
